MNXR115907: glycine cleavage system

Reaction: NADH + CO2 + a 5,10-methylenetetrahydrofolate + NH4(+) = a tetrahydrofolate + glycine + NAD(+)
Not balanced or not checked.
Compounds:
- NADH (MNXM10; chebi:57945), C21H27N7O14P2, charge -2, SMILES NC(=O)C1=CN([C@@H]2O[C@H](COP(=O)([O-])OP(=O)([O-])OC[C@H]3O[C@@H](N4C=NC5=C4N=CN=C5N)[C@H](O)[C@@H]3O)[C@@H](O)[C@H]2O)C=CC1
- CO2 (MNXM13; chebi:16526), CO2, charge 0, SMILES O=C=O
- a 5,10-methylenetetrahydrofolate (MNXM162297; metacycM:METHYLENE-THF-GLU-N), C20H21N7O5*, charge -1, SMILES [*]C(=O)CC[C@H](NC(=O)C1=CC=C(N2C[C@H]3CNC4=C(C(=O)NC(N)=N4)N3C2)C=C1)C(=O)[O-]
- NH4(+) (MNXM729302; chebi:28938), H4N, charge 1, SMILES [H][N+]([H])([H])[H]
- a tetrahydrofolate (MNXM13027; metacycM:THF-GLU-N), C19H21N7O5*, charge -1, SMILES [*]C(=O)CC[C@H](NC(=O)C1=CC=C(NC[C@H]2CNC3=C(N2)C(=O)NC(N)=N3)C=C1)C(=O)[O-]
- glycine (MNXM29; chebi:57305), C2H5NO2, charge 0, SMILES [NH3+]CC(=O)[O-]
- NAD(+) (MNXM8; chebi:57540), C21H26N7O14P2, charge -1, SMILES NC(=O)C1=CC=C[N+]([C@@H]2O[C@H](COP(=O)([O-])OP(=O)([O-])OC[C@H]3O[C@@H](N4C=NC5=C4N=CN=C5N)[C@H](O)[C@@H]3O)[C@@H](O)[C@H]2O)=C1
EC numbers: 1.4.1.27 (glycine cleavage system)

The same reaction in each source database:
- MetaCyc GCVMULTI-RXN: glycine + a tetrahydrofolate + NAD+ <=> a 5,10-methylenetetrahydrofolate + ammonium + CO2 + NADH
